Nfyc (MGI:MGI:107901)
GO-CAM causal activity model. Organism: Mus musculus.

Annotated activities:
- Nfyc has DNA binding [direct assay: PMID 15601870]
- Nfyc has DNA-binding transcription factor activity [direct assay: PMID 15601870]
- Nfyc acts causally upstream of or within positive regulation of DNA-templated transcription [direct assay: PMID 15601870]
Other statements:
- Nfyc (contributes to transcription cis-regulatory region binding (input Trim61)) [direct assay: PMID 15516209]
- Nfyc (located in nucleus) [sequence orthology: PMID 15964792]
- Nfyc (part of transcription regulator complex) [curator inference: PMID 15601870]